Reaction: glutathione (MNXM490899) + Sulfuric monoester (MNXM730097) = sulfate (MNXM58) + an S-substituted glutathione (MNXM734335)
Not balanced or not checked.
Compounds:
- glutathione (MNXM490899; chebi:57925), C10H16N3O6S, charge -1, SMILES [NH3+][C@@H](CCC(=O)N[C@@H](CS)C(=O)NCC(=O)[O-])C(=O)[O-]
- Sulfuric monoester (MNXM730097; keggC:C16738), H4O4S*, charge 0, SMILES [H]OS(=O)(=O)O[*]([H])([H])[H]
- sulfate (MNXM58; chebi:16189), O4S, charge -2, SMILES O=S(=O)([O-])[O-]
- an S-substituted glutathione (MNXM734335; chebi:90779), C10H15N3O6S*, charge -1, SMILES [*]SC[C@H](NC(=O)CC[C@H]([NH3+])C(=O)[O-])C(=O)NCC(=O)[O-]

The same reaction in each source database:
- KEGG: Sulfuric monoester + Glutathione <=> Sulfate + R-S-Glutathione

Names: R-sulfate-ester:glutathione R-transferase; glutathione transferase
EC numbers: 2.5.1.18 (glutathione transferase)
Source identifiers: KEGG R08512
MetaNetX MNXR150310
